Pyridoxal 5'-phosphate biosynthesis in Haloquadratum walsbyi (strain DSM 16790 / HBSQ001)

Class: Cofactor biosynthesis

Member: Pyridoxal 5'-phosphate synthase subunit PdxS, gene pdxS (HQ_3323A), UniProt Q18F41, EC 4.3.3.6
  aldehydo-D-ribose 5-phosphate + D-glyceraldehyde 3-phosphate + L-glutamine = pyridoxal 5'-phosphate + L-glutamate + phosphate + 3 H2O + H(+) [RHEA:31507]
  Function: Catalyzes the formation of pyridoxal 5'-phosphate from ribose 5-phosphate (RBP), glyceraldehyde 3-phosphate (G3P) and ammonia. The ammonia is provided by the PdxT subunit. Can also use ribulose 5-phosphate and dihydroxyacetone phosphate as substrates, resulting from enzyme-catalyzed isomerization of RBP and G3P, respectively.
  Evidence for the pathway: by sequence model
Member: Pyridoxal 5'-phosphate synthase subunit PdxT, gene pdxT (HQ_1301A), UniProt Q18KL6, EC 4.3.3.6, 3.5.1.2
  aldehydo-D-ribose 5-phosphate + D-glyceraldehyde 3-phosphate + L-glutamine = pyridoxal 5'-phosphate + L-glutamate + phosphate + 3 H2O + H(+) [RHEA:31507]
  L-glutamine + H2O = L-glutamate + NH4(+) [RHEA:15889]
  Evidence for the pathway: by sequence model
